Organism: Paraburkholderia phymatum (strain DSM 17167 / CIP 108236 / LMG 21445 / STM815) (Burkholderia phymatum)

Member: L-rhamnose mutarotase, gene rhaM (Bphy_3465), UniProt B2JLI5, EC 5.1.3.32
  alpha-L-rhamnose = beta-L-rhamnose [RHEA:25584]
  Location: Cytoplasm
  Evidence for the pathway: by sequence model

Pathway: L-rhamnose metabolism (carbohydrate metabolism) in Paraburkholderia phymatum (strain DSM 17167 / CIP 108236 / LMG 21445 / STM815) (Burkholderia phymatum).
